# PEX2

Organism: Saccharomyces cerevisiae S288C
Source: Gene Ontology annotations (SGD)

Targets (1):
- PEX5 (P35056), Pex5p: target of ubiquitin protein ligase activity, direct assay, during or as part of protein import into peroxisome matrix, receptor recycling, protein monoubiquitination, PMID 35768507

Regulator gene: S000003746, ubiquitin-protein ligase peroxin 2
